Protein: NR4A1 (nuclear receptor subfamily 4 group A member 1)
Species: Homo sapiens
Database: PhosphoSitePlus regulatory sites
Protein type: Apoptosis; DNA-binding; Nuclear receptor
UniProt: P22736

Modified sites with a known effect (16):
- T48 phosphorylation: EAAPAAPtALPSFST | process: cell motility, induced; cell growth, induced; cytoskeletal reorganization | note: required for increase in cell growth, cell motility, monolayer permeability, and formation of actin stress fibers. | PMID 26155943
- S52 phosphorylation: AAPTALPsFSTFMDG | process: cell motility, induced; cell growth, induced; cytoskeletal reorganization | note: required for increase in cell growth, cell motility, monolayer permeability, and formation of actin stress fibers. | PMID 26155943
- S54 phosphorylation: PTALPSFsTFMDGYT | process: cell motility, induced; cell growth, induced; cytoskeletal reorganization | note: required for increase in cell growth, cell motility, monolayer permeability, and formation of actin stress fibers. | PMID 26155943
- T55 phosphorylation: TALPSFStFMDGYTG | process: cell motility, induced; cell growth, induced; cytoskeletal reorganization | note: required for increase in cell growth, cell motility, monolayer permeability, and formation of actin stress fibers. | PMID 26155943
- Y60 phosphorylation: FSTFMDGyTGEFDTF | process: cell motility, induced; cell growth, induced; cytoskeletal reorganization | note: required for increase in cell growth, cell motility, monolayer permeability, and formation of actin stress fibers. | PMID 26155943
- T61 phosphorylation: STFMDGYtGEFDTFL | process: cell motility, induced; cell growth, induced; cytoskeletal reorganization | note: required for increase in cell growth, cell motility, monolayer permeability, and formation of actin stress fibers. | PMID 26155943
- S95 phosphorylation: TSSSSATsPASASFK | function: protein degradation; protein stabilization; molecular association, regulation; activity, inhibited | process: cell cycle regulation; transcription, altered | protein binding: PIN1 (induced) | other binding: DNA (disrupted) | note: required for cell proliferation; Phosphorylation inhibits transcription. | PMID 17023523; 22002310
- K102 sumoylation: SPASASFkFEDFQVY | function: protein degradation; ubiquitination | process: transcription, inhibited | note: inhibits TNF-alpha and IL-1beta-induced NF-kB activity | PMID 28622293
- S140 phosphorylation: GSPCSAPsPSTPSFQ | function: molecular association, regulation | process: cell cycle regulation | protein binding: PIN1 (induced) | note: required for cell proliferation; interaction with Pin1 enhances Nur77 ability to interact with p300 | PMID 22002310
- T143 phosphorylation: CSAPSPStPSFQPPQ | function: sumoylation; protein stabilization; intracellular localization | process: autophagy, induced | PMID 22234305; 32210435
- S152 phosphorylation: SFQPPQLsPWDGSFG | function: protein stabilization | note: Pin1 increases stability by acting on CK2 phosphorylated S152 | PMID 22789442
- S351 phosphorylation: GRRGRLPsKPKQPPD | function: intracellular localization; activity, inhibited; phosphorylation | process: apoptosis, altered; carcinogenesis, altered; cell motility, induced; cell growth, induced; apoptosis, induced; cytoskeletal reorganization; transcription, inhibited | PMID 11274386; 16434970; 26155943; 33086070
- T366 phosphorylation: ASPANLLtSLVRAHL | process: cell adhesion, induced; transcription, induced; signaling pathway regulation | note: induces the ?3 integrin/FAK signalling pathway | PMID 36623453
- S431 phosphorylation: IPGFAELsPADQDLL | domain Hormone_recep | function: molecular association, regulation | process: cell cycle regulation; transcription, induced | protein binding: PIN1 (induced) | PMID 22002310
- K536 ubiquitylation: NRIASCLkEHVAAVA | domain Hormone_recep | function: protein degradation | PMID 33087562
- K577 sumoylation: LQRIFYLkLEDLVPP | domain Hormone_recep | function: protein degradation; ubiquitination | process: transcription, inhibited | note: inhibits TNF-alpha and IL-1beta-induced NF-kB activity | PMID 28622293
